Organism: Homo sapiens

Complexes listed under this subunit:
[this subunit] x12 [PDB; PDB:8fw2, PDB:6k8j, PDB:6n1i, PDB:8fw9]

Subunit: NLRC4